Automatic matches of the figure's words to Homo sapiens gene names (unchecked): EIF2A, ATF4, ATF6, CUL3, KEAP1, RBX1, ATF3

Caption: The PERK kinase phosphorylates the eukaryotic initiation factor 2 (eIF2) in response to unfolded protein response in the endoplasmic reticulum (ER). When eIF2 is phosphorylated, a group of stress-responsive Transcription factors, including ATF4, translocate to the nucleus and translates more efficiently. ATF4 enhanced the production of nuclear factor-like 2 (NRF2) through the PERK pathway. While oxidative stress happens, ATF4 forms heterodimers with NRF2 to induce antioxidant transcription. A Functional cross-talk between NRF2 and NF-κB. The lack of NRF2 can dramatically increase NF-κB activation. Conversely, NF-κB can regulate NRF2 transcription and activity, in both positive and negative impacts on the target gene’s expression depending on the level of stress in the cells. ATF4 induces the expression of two transcription factors, ATF3 and CHOP, which usually inhibit the pathway but can activate it in stressful circumstances. B In infected cells, GRP78 level is elevated due to an increase in ER stress responses. Overexpressed GRP78 can induce ATF-4 expression. Moreover, accumulated ATF-4 synergically induces GRP-78 expression. Therefore, GRP-78 has been translocated to the cell membrane and help as an effective receptor for virus entry C Natural components and some small molecules can reduce ER stress through controlled GRP-78 level and ATF-4 expression
Paper: Mini review ATF4 and GRP78 as novel molecular targets in ER-Stress modulation for critical COVID-19 patients. Mahtab Shahriari-Felordi, et al. Mol Biol Rep. 2022;49(2):1545-1549. PMC8758217, F1
Pathway figure: Mini review ATF4 and GRP78 as novel molecular targets in ER-Stress modulation for critical COVID-19 patients
